Pathway: 7-cyano-7-deazaguanine biosynthesis
Organism: Janthinobacterium sp. (strain Marseille) (Minibacterium massiliensis)

Class: Purine metabolism

Member: 7-cyano-7-deazaguanine synthase, gene queC (mma_3186), UniProt A6T2X9, EC 6.3.4.20
  7-carboxy-7-carbaguanine + NH4(+) + 2 ATP => 7-cyano-7-carbaguanine + 2 AMP + 2 diphosphate + 2 H(+) [RHEA:27982]
  7-carboxy-7-carbaguanine + ATP + H(+) => 7-carboxyadenylyl-7-carbaguanine + diphosphate [RHEA:85175]
  7-carboxyadenylyl-7-carbaguanine + NH4(+) => 7-amido-7-carbaguanine + AMP + 2 H(+) [RHEA:85179]
  7-amido-7-carbaguanine + ATP => 7-iminomethyladenylyl-7-carbaguanine + diphosphate [RHEA:85183]
  7-iminomethyladenylyl-7-carbaguanine => 7-cyano-7-carbaguanine + AMP + H(+) [RHEA:85187]
  Cofactors: Zn(2+)
  Evidence for the pathway: by sequence model
